Decreased, Population trajectory
Key event 442, AOP-Wiki

Level of organisation: Population
Component: process population growth rate (PCO:0000008), action decreased
Upstream events: Decrease, Reproduction; Reduction, Cumulative fecundity and spawning

Part of:
- Deposition of ionising energy leads to population decline via pollen abnormal (AOP 435, as adverse outcome)
- Androgen receptor agonism leading to reproduction dysfunction （in zebrafish） (AOP 496, as adverse outcome)
- Aromatase inhibition leads to reproductive toxicity (including growth and developmental toxicity) in adult female zebrafish (AOP 549, as adverse outcome)